Operon: mpl
Organism: Escherichia coli K-12 MG1655
Source: RegulonDB 14.5
Location: 4455785-4457158, forward strand
Promoter sequences: the transcription start is the capital letter

Genes in order:
1. mpl (b4233): UDP-N-acetylmuramate—L-alanyl-γ-D-glutamyl-meso-2,6-diaminoheptanedioate ligase

Transcription units:
- mpl, from promoter mplp (sigma38), start -57 from mpl, sequence ctcaatgttgcgctcaggtgaatcgcgccagcaaattacggattatcctgaaatgcgtttCtcacttgcccgacatatgcg; activated by CRP-cyclic-AMP; repressed by Cra. Unrated evidence, PMID 8647276, 31964733.
- mpl, from promoter mplp1 (sigma70), start -57 from mpl, sequence ctcaatgttgcgctcaggtgaatcgcgccagcaaattacggattatcctgaaatgcgtttCtcacttgcccgacatatgcg; activated by CRP-cyclic-AMP; repressed by Cra. Unrated evidence, PMID 8647276, 31964733.
- mpl, from promoter mplp2 (sigma70), start -25 from mpl, sequence aaattacggattatcctgaaatgcgtttctcacttgcccgacatatgcgtaaaatgagcgGcagattaaaaaaggatagtg. Unrated evidence, PMID 8647276, 31964733.
